7-ketolithocholic acid
Danio rerio, Comparative Toxicogenomics Database, MeSH C023020

Effects on cell and tissue processes:
- [[chromic chloride results in increased abundance of Chromium] which affects bile acid metabolic process] which results in decreased abundance of 7-ketolithocholic acid, in Embryo, Nonmammalian (PMID 36727205)
- [[Potassium Dichromate results in increased abundance of Chromium] which affects bile acid metabolic process] which results in decreased abundance of 7-ketolithocholic acid, in Embryo, Nonmammalian (PMID 36727205)
- [[Cadmium co-treated with [Polypropylenes results in increased abundance of Microplastics]] affects metabolic process] which results in decreased abundance of 7-ketolithocholic acid, in Intestines (PMID 39288879)
- [[Cadmium co-treated with [Polyvinyl Chloride results in increased abundance of Microplastics]] affects metabolic process] which results in decreased abundance of 7-ketolithocholic acid, in Intestines (PMID 39288879)
- [[Polypropylenes results in increased abundance of Microplastics] which affects metabolic process] which results in decreased abundance of 7-ketolithocholic acid, in Intestines (PMID 39288879)
- [[Polyvinyl Chloride results in increased abundance of Microplastics] which affects metabolic process] which results in decreased abundance of 7-ketolithocholic acid, in Intestines (PMID 39288879)
